One subsystem of iEcHS_1320, a genome-scale metabolic model of Escherichia coli HS: 10 reactions and 9 genes.

reaction | equation | compartment | EC | gene rule | PMID
Phosphoribosylpyrophosphate synthetase | ATP + Alpha-D-Ribose 5-phosphate <-> AMP + H+ + 5-Phospho-alpha-D-ribose 1-diphosphate | cytosol | 2.7.6.1 | prs [EcHS_A1312] | -
ATP phosphoribosyltransferase | ATP + 5-Phospho-alpha-D-ribose 1-diphosphate -> Diphosphate + 1-(5-Phosphoribosyl)-ATP | cytosol | 2.4.2.17 | hisG [EcHS_A2158] | -
Phosphoribosyl-ATP pyrophosphatase | H2O + 1-(5-Phosphoribosyl)-ATP -> H+ + Diphosphate + 1-(5-Phosphoribosyl)-AMP | cytosol | 3.6.1.31 | hisIE [EcHS_A2165] | -
Phosphoribosyl-AMP cyclohydrolase | H2O + 1-(5-Phosphoribosyl)-AMP -> 1-(5-Phosphoribosyl)-5-[(5-phosphoribosylamino)methylideneamino]imidazole-4-carboxamide | cytosol | 3.5.4.19 | hisIE [EcHS_A2165] | -
1-(5-phosphoribosyl)-5-[(5-phosphoribosylamino)methylideneamino)imidazole-4-carboxamide isomerase | 1-(5-Phosphoribosyl)-5-[(5-phosphoribosylamino)methylideneamino]imidazole-4-carboxamide <-> 5-[(5-phospho-1-deoxyribulos-1-ylamino)methylideneamino]-1-(5-phosphoribosyl)imidazole-4-carboxamide | cytosol | 5.3.1.16 | hisA [EcHS_A2163] | -
Imidazole-glycerol-3-phosphate synthase | L-Glutamine + 5-[(5-phospho-1-deoxyribulos-1-ylamino)methylideneamino]-1-(5-phosphoribosyl)imidazole-4-carboxamide -> 5-Amino-1-(5-Phospho-D-ribosyl)imidazole-4-carboxamide + D-erythro-1-(Imidazol-4-yl)glycerol 3-phosphate + L-Glutamate + H+ | cytosol | 4.1.3.-, 2.4.2.- | hisH [EcHS_A2162] and hisF [EcHS_A2164] | -
Imidazoleglycerol-phosphate dehydratase | D-erythro-1-(Imidazol-4-yl)glycerol 3-phosphate -> H2O + 3-(Imidazol-4-yl)-2-oxopropyl phosphate | cytosol | 4.2.1.19 | hisB [EcHS_A2161] | -
Histidinol-phosphate transaminase | L-Glutamate + 3-(Imidazol-4-yl)-2-oxopropyl phosphate -> 2-Oxoglutarate + L-Histidinol phosphate | cytosol | 2.6.1.9 | hisC [EcHS_A2160] | -
Histidinol-phosphatase | H2O + L-Histidinol phosphate -> L-Histidinol + Phosphate | cytosol | 3.1.3.15 | hisB [EcHS_A2161] | -
Histidinol dehydrogenase | H2O + L-Histidinol + 2 Nicotinamide adenine dinucleotide -> 3 H+ + L-Histidine + 2 Nicotinamide adenine dinucleotide - reduced | cytosol | 1.1.1.23 | hisD [EcHS_A2159] | -

Genes: hisG, hisD, hisB, hisC, hisH, hisF, hisIE, hisA, prs

Subsystem: Histidine Metabolism